Daptomycin (JAN/USAN/INN)
KEGG drug D01080
Also called: Cubicin (TN)

Properties
- Formula: C72H101N17O26
- Exact mass: 1619.7104
- Mol weight: 1620.67
- Type: NRP
- Source: Streptomyces roseosporus
- Sequence: 0 FA  1 Trp  2 D-Asn  3 Asp  4 Thr  5 Gly  6 Orn  7 Asp  8 D-Ala 9 Asp  10 Gly  11 D-Ser  12 threo-Glu  13 Kyn (Cyclization: 4-13)

Efficacy
- Antibacterial, Cell membrane function inhibitor

Diseases
- Infective endocarditis

Products
- DAPTOMYCIN (Accord Healthcare), DAPTOMYCIN (Accord Healthcare), DAPTOMYCIN (AuroMedics Pharma LLC), DAPTOMYCIN (BE Pharmaceuticals), DAPTOMYCIN (BE Pharmaceuticals), DAPTOMYCIN (BluePoint Laboratories), DAPTOMYCIN (BluePoint Laboratories), DAPTOMYCIN (Camber Pharmaceuticals), DAPTOMYCIN (Cipla USA), DAPTOMYCIN (Cipla USA), DAPTOMYCIN (Civica), DAPTOMYCIN (Dr. Reddy's Laboratories Inc.,), DAPTOMYCIN (Dr.Reddy's Laboratories Inc.,), DAPTOMYCIN (Fresenius Kabi USA), DAPTOMYCIN (Fresenius Kabi USA), DAPTOMYCIN (Fresenius Kabi USA), DAPTOMYCIN (Hikma Pharmaceuticals USA), DAPTOMYCIN (Hospira), DAPTOMYCIN (Meitheal Pharmaceuticals), DAPTOMYCIN (Meitheal Pharmaceuticals), DAPTOMYCIN (Meitheal Pharmaceuticals), DAPTOMYCIN (Mylan Institutional LLC), DAPTOMYCIN (NorthStar RxLLC), DAPTOMYCIN (Qilu Pharmaceutical), DAPTOMYCIN (Sagent Pharmaceuticals), DAPTOMYCIN (Sandoz), DAPTOMYCIN (Teva Parenteral Medicines), DAPTOMYCIN (Xellia Pharmaceuticals LLC), DAPTOMYCIN (Xellia Pharmaceuticals USA LLC)

Classification
- Anatomical Therapeutic Chemical (ATC) classification > J ANTIINFECTIVES FOR SYSTEMIC USE > J01 ANTIBACTERIALS FOR SYSTEMIC USE > J01X OTHER ANTIBACTERIALS > J01XX Other antibacterials > J01XX09 Daptomycin
- USP drug classification > Antibacterials > Antibacterials, Other > Daptomycin
- Therapeutic category of drugs in Japan > 6  Agents against pathologic organisms and parasites > 61  Antibiotics > 611  Acting mainly on gram-positive bacteria > 6119  Others
- Antimicrobials > Antibacterials > Cell membrane function inhibitor > Lipopeptide
- Antimicrobials abbreviations > Antibacterials > Cell membrane function inhibitor > Lipopeptide
- New drug approvals in the USA [br08319.html] > New molecular entities and new therapeutic biological products
- New drug approvals in Europe [br08329.html] > European public assessment reports (EPAR) authorised medicine
- New drug approvals in Japan [br08318.html] > Drugs with new active ingredients
- New drug approvals in the USA, Europe and Japan [br08328.html] > Approval dates by FDA, EMA and PMDA

Comment
- Same as: C12013
- Therapeutic category: 6119
- ATC code: J01XX09
- Product: D01080<JP/US>

Cross-references
- CAS: 103060-53-3
- PubChem: 7848143
- LigandBox: D01080
- NIKKAJI: J359.001A
